Phenotypic and functional characteristics of tumor-infiltrating B cells determine their overall impact on tumor progression or suppression
Dynamic roles of tumor-infiltrating B lymphocytes in cancer immunotherapy. Shishengnan Song, et al. Cancer Immunol Immunother. 2025 Mar;74(3). PMC11787113, F2

The phenotypic and functional characteristics of tumor-infiltrating B cells determine their overall impact on tumor progression or suppression. A IgG1 antibodies are often associated with anti-tumor B cell activity. In addition, dendritic cells and macrophages can capture IgG-bound tumor antigens and present these antigen-derived peptides to T cells. B cells are involved in the presentation of tumor-derived antigens to CD4+ and CD8+ T cells. In addition, studies have shown that B cells in the tumor microenvironment are capable of secreting cytokines that promote cytotoxic T cell responses, such as interferon-γ (IFN-γ) and interleukin-12 (IL-12). While both IgG1 and IgG3 isotypes are capable of mediating antibody-dependent cellular cytotoxicity (ADCC), phagocytosis, complement activation, and antigen cross-presentation through Fc receptor binding, IgG3 exhibits potent ADCC only in the presence of IgG1. B B cells induced the conversion of Tregs cells to IgA subtypes by promoting their production of transforming growth factor-β (TGF-β), forming a B cell-Tregs positive feedback regulatory pathway that promotes tumor immune evasion

Candidate Homo sapiens genes, from OCR of the figure and alias matching: FOXP3, CD4, TAM
